CDK11A (cyclin-dependent kinase 11A)
Signalling relations curated in SPIKE. Organism: Homo sapiens.

- Member of: CDKs (family)
- Downstream: CDK11A inhibits (-) EIF3F by phosphorylation [Shi 2009, PMID 19245811]
- Interacts with: RNPS1 (IP) [PMID 16713569]; SKIC2 (Y2H) [PMID 15231747, 17145710]